Organism: Homo sapiens
Source: PhosphoSitePlus regulatory sites

Modified sites with a known effect (2):
- K8 ubiquitylation: MGVEGCTkCIKYLLF | function: protein degradation | process: endocytosis, induced | note: cell surface downregulation of tetraspanins; clathrin-mediated endocytosis, poly-Ub chain binds to Lys8 at the intracellular N-terminal domain, degradation depends  on the poly-ubiquitination of K8 | PMID 18713730; 31902824
- K11 ubiquitylation: EGCTKCIkYLLFVFN | domain Tetraspanin | function: protein degradation | note: cell surface downregulation of tetraspanins | PMID 18713730

Protein: CD81 (CD81 molecule)
Protein type: Membrane protein, integral; Membrane protein, multi-pass
UniProt: P60033
